Enzyme: 2,3-dihydroxybenzoate 2,3-dioxygenase
EC 1.13.11.28
Class: Oxidoreductases > Acting on single donors with incorporation of molecular oxygen (oxygenases) > With incorporation of two atoms of oxygen
Systematic name: 2,3-dihydroxybenzoate:oxygen 2,3-oxidoreductase (ring-opening)
Also called: 2,3-dihydroxybenzoate 2,3-oxygenase; 2,3-dihydroxybenzoate:oxygen 2,3-oxidoreductase (decyclizing)

[Reaction]
- 2,3-dihydroxybenzoate + O2 = 2-carboxy-cis,cis-muconate

[Reactions in KEGG]
- 2,3-Dihydroxybenzoate + Oxygen <=> 2-Carboxy-cis,cis-muconate (R01506)

[Substrates]
- 2,3-dihydroxybenzoate; O2

[Products]
- 2-carboxy-cis,cis-muconate

[Comment]
- Also acts, more slowly, with 2,3-dihydroxy-4-methylbenzoate and 2,3-dihydroxy-4-isopropylbenzoate.

[History]
- EC 1.13.11.28 created 1978

[References]
- LA DU BN and ZANNONI VG. The tyrosine oxidation system of liver. III. Further studies on the oxidation of  p-hydroxyphenylpyruvic acid. J Biol Chem 219:273-81 (1956) PMID:13295279
- Sharma HK and Vaidyanathan CS. A new mode of ring cleavage of 2,3-dihydroxybenzoic acid in Tecoma stans (L.). Partial purification and properties of 2,3-dihydroxybenzoate 2,3-oxygenase. Eur J Biochem 56:163-71 (1975) PMID:1175620
